Glyoxylate cycle in Raphanus sativus (Radish) (Raphanus raphanistrum var. sativus)

Class: Carbohydrate metabolism

Sub-pathway: (S)-malate from isocitrate
Step 2 of 2: Malate synthase, glyoxysomal, gene MLS, UniProt Q43827, EC 2.3.3.9
  glyoxylate + acetyl-CoA + H2O = (S)-malate + CoA + H(+) [RHEA:18181]
  Cofactors: Mg(2+)
  Location: Glyoxysome
